Organism: Homo sapiens
EC: 1.14.12.-, 1.7.-.-, 1.11.1.-, 1.15.1.1
Location: Cytoplasm
General function: Involved in iron ion binding
Specific function: May have a protective function during conditions of oxidative stress. May be involved in intracellular oxygen storage or transfer
Domains: Globin (PF00042)

Associated metabolites:
Heme; Oxygen

Gene Ontology:
Function: cation binding; oxygen binding; heme binding; iron ion binding; ion binding; transition metal ion binding; metal ion binding; binding
Process: gas transport; oxygen transport; transport; establishment of localization

References:
PMID 14702039, PMID 15489334, PMID 11919282, PMID 12359339, PMID 11893755, PMID 15044115, PMID 15095869, PMID 15165856, PMID 16699195

Protein: Cytoglobin (gene CYGB, UniProt Q8WWM9, HMDBP08643, locus 17q25.3); also called HGb, Histoglobin, Stellate cell activation-associated protein